Fatty acid biosynthesis in Lactobacillus delbrueckii subsp. bulgaricus (strain ATCC 11842 / DSM 20081 / BCRC 10696 / JCM 1002 / NBRC 13953 / NCIMB 11778 / NCTC 12712 / WDCM 00102 / Lb 14)

Class: Lipid metabolism

Member: Beta-ketoacyl-[acyl-carrier-protein] synthase III, gene fabH (Ldb0900), UniProt Q1GAG1, EC 2.3.1.180
  malonyl-[ACP] + acetyl-CoA + H(+) = 3-oxobutanoyl-[ACP] + CO2 + CoA [RHEA:12080]
  Location: Cytoplasm
  Evidence for the pathway: by sequence model
